Retinal guanylyl cyclase 2 (gene GUCY2F, UniProt P51841, HMDBP01076, locus Xq22); also called GC-F, Guanylate cyclase 2F, retinal, Guanylate cyclase F, RETGC-2, ROS-GC2, Rod outer segment membrane guanylate cyclase 2

Organism: Homo sapiens
EC: 4.6.1.2
Location: Membrane; Single-pass type I membrane protein
General function: Involved in phosphorus-oxygen lyase activity
Specific function: Probably plays a specific functional role in the rods and/or cones of photoreceptors. It may be the enzyme involved in the resynthesis of cGMP required for recovery of the dark state after phototransduction.
Domains: Guanylate_cyc (PF00211), ANF_receptor (PF01094), Pkinase_Tyr (PF07714), HNOBA (PF07701)

Reactions:
reaction R00434 (experimental data)

Associated metabolites:
Calcium; Guanosine triphosphate; Pyrophosphate; Cyclic GMP; Phosphate

Pathways:
Phototransduction (map04744); Purine metabolism (map00230)

Gene Ontology:
Biological process: intracellular signal transduction; receptor guanylyl cyclase signaling pathway; visual perception
Cellular component: nuclear outer membrane; integral to plasma membrane
Function: guanylate cyclase activity; protein kinase activity; phosphorus-oxygen lyase activity; cyclase activity; purine nucleoside binding; adenyl nucleotide binding; nucleoside binding; adenyl ribonucleotide binding; kinase activity; atp binding; transferase activity, transferring phosphorus-containing groups; lyase activity; transferase activity; binding; catalytic activity
Molecular function: GTP binding; guanylate cyclase activity; protein kinase activity; receptor activity; ATP binding
Process: purine nucleotide biosynthetic process; purine nucleotide metabolic process; intracellular signaling pathway; signaling; metabolic process; nitrogen compound metabolic process; signaling pathway; phosphorylation; phosphate metabolic process; nucleoside monophosphate metabolic process; cellular nitrogen compound metabolic process; nucleoside monophosphate biosynthetic process; nucleobase, nucleoside, nucleotide and nucleic acid metabolic process; nucleobase, nucleoside and nucleotide metabolic process; phosphorus metabolic process; nucleoside phosphate metabolic process; nucleotide metabolic process; cyclic nucleotide biosynthetic process; protein amino acid phosphorylation; cellular metabolic process; cgmp biosynthetic process

References:
PMID 15772651, PMID 16959974, PMID 17344846, PMID 7777544